LY6H (lymphocyte antigen 6 complex, locus H)
Signalling relations curated in SPIKE. Organism: Homo sapiens.

- Interacts with: DVL3 (IP) [PMID 16169070]; PPP1R16A (IP) [PMID 16169070]